4-Hydroxy-2-oxoglutarate (cpd00830) in ModelSEED biochemistry

formula C5H4O6, charge -2, mass 160.0; SMILES O=C([O-])C(=O)CC(O)C(=O)[O-]; InChIKey WXSKVKPSMAHCSG-UHFFFAOYSA-L

Synonyms: (+/-)-2-hydroxy-4-oxopentanedioic acid; (4R)-4-hydroxy-2-oxoglutarate; (R)-2-hydroxy-4-oxopentanedioate; 2-hydroxy-4-oxoglutarate; 2-hydroxy-4-oxopentanedioate; 2-keto-4-hydroxyglutarate; 2-oxo-4-hydroxyglutarate; 4-Hydroxy-2-oxoglutaric acid

KEGG C01127; MetaCyc CPD-15015, D-4-HYDROXY-2-KETO-GLUTARATE; ChEBI 17742; BiGG 4h2oglt

Formed in:
- 2-Oxoglutarate + 4-Hydroxy-L-glutamate <=> L-Glutamate + 4-Hydroxy-2-oxoglutarate (rxn02339, EC 2.6.1.23)
- 4-Hydroxy-2-oxoglutarate [inside] <=> 4-Hydroxy-2-oxoglutarate [outside] (rxn09793)
- 2-Oxoglutarate + L-erythro-4-Hydroxyglutamate <=> L-Glutamate + 4-Hydroxy-2-oxoglutarate (rxn18921, EC 2.6.1.23)
Consumed in:
- 4-Hydroxy-2-oxoglutarate <=> Pyruvate + Glyoxalate (rxn00328, EC 4.1.3.16, 4.1.3.42)
- D-Aspartate + 4-Hydroxy-2-oxoglutarate <=> Oxaloacetate + 4-Hydroxy-L-glutamate (rxn03426, EC 2.6.1.21)